MNXR137690: Protein Synthesis, S. oneidensis

Reaction: 19944 GDP + protein for shewanella MR-1 (aerobic growth) + 107 a tRNACys + 524 a tRNAGln + 1083 a tRNAAla + 934 a tRNAGly + 507 tRNAAsn + 436 a tRNAPro + 253 a tRNATyr + 449 a tRNAArg + 660 tRNAasp + 330 a tRNAPhe + 125 a tRNATrp + 177 a tRNAHis + 506 a tRNAIle + 777 a tRNALeu + 505 a tRNALys + 257 elongator tRNAMet + 566 a tRNAThr + 596 a tRNAVal + 612 a tRNAglu + 598 a tRNAser + 19944 phosphate = 19944 GTP + 107 L-Cysteinyl-tRNA(Cys) + 660 L-Aspartyl-tRNA(Asp) + 612 L-Glutamyl-tRNA-Glu + 436 L-Prolyl-tRNA(Pro) + 777 L-Leucyl-tRNA + 507 Asn-tRNA(Asn) + 934 Glycyl-tRNA(Gly) + 330 L-Phenylalanyl-tRNA(Phe) + 125 L-Tryptophanyl-tRNA(Trp) + 524 Gln-tRNA(Gln) + 253 L-Tyrosyl-tRNA(Tyr) + 177 L-Histidyl-tRNA(His) + 506 L-Isoleucyl-tRNA(Ile) + 449 L-Arginyl-tRNA + 566 L-Threonyl-tRNA(Thr) + 505 L-Lysine-tRNA (Lys) + 596 L-Valyl-tRNA(Val) + 1083 L-Alanyl-tRNA + 257 L-Methionyl-tRNA + 598 L-Seryl-tRNA(Ser) + 19974 H2O
Not balanced or not checked.
Compounds:
- GDP (MNXM1103285; chebi:58189), C10H12N5O11P2, charge -3, SMILES NC1=NC2=C(N=CN2[C@@H]2O[C@H](COP(=O)([O-])OP(=O)([O-])[O-])[C@@H](O)[C@H]2O)C(=O)N1
- protein for shewanella MR-1 (aerobic growth) (MNXM12774; seedM:cpd17033)
- a tRNACys (MNXM162355; metacycM:CYS-tRNAs), C28H34N11O21P3*, charge -3, SMILES [*]OP(=O)([O-])OC[C@H]1O[C@@H](N2C=CC(N)=NC2=O)[C@H](O)[C@@H]1OP(=O)([O-])OC[C@H]1O[C@@H](N2C=CC(N)=NC2=O)[C@H](O)[C@@H]1OP(=O)([O-])OC[C@H]1O[C@@H](N2C=NC3=C(N)N=CN=C32)[C@H](O)[C@@H]1O
- a tRNAGln (MNXM71; metacycM:GLN-tRNAs), C28H34N11O21P3*, charge -3, SMILES [*]OP(=O)([O-])OC[C@H]1O[C@@H](N2C=CC(N)=NC2=O)[C@H](O)[C@@H]1OP(=O)([O-])OC[C@H]1O[C@@H](N2C=CC(N)=NC2=O)[C@H](O)[C@@H]1OP(=O)([O-])OC[C@H]1O[C@@H](N2C=NC3=C(N)N=CN=C32)[C@H](O)[C@@H]1O
- a tRNAAla (MNXM89576; metacycM:ALA-tRNAs), C28H34N11O21P3*, charge -3, SMILES [*]OP(=O)([O-])OC[C@H]1O[C@@H](N2C=CC(N)=NC2=O)[C@H](O)[C@@H]1OP(=O)([O-])OC[C@H]1O[C@@H](N2C=CC(N)=NC2=O)[C@H](O)[C@@H]1OP(=O)([O-])OC[C@H]1O[C@@H](N2C=NC3=C(N)N=CN=C32)[C@H](O)[C@@H]1O
- a tRNAGly (MNXM90340; metacycM:GLY-tRNAs), C28H34N11O21P3*, charge -3, SMILES [*]OP(=O)([O-])OC[C@H]1O[C@@H](N2C=CC(N)=NC2=O)[C@H](O)[C@@H]1OP(=O)([O-])OC[C@H]1O[C@@H](N2C=CC(N)=NC2=O)[C@H](O)[C@@H]1OP(=O)([O-])OC[C@H]1O[C@@H](N2C=NC3=C(N)N=CN=C32)[C@H](O)[C@@H]1O
- tRNAAsn (MNXM90665; metacycM:ASN-tRNAs), C28H34N11O21P3*, charge -3, SMILES [*]OP(=O)([O-])OC[C@H]1O[C@@H](N2C=CC(N)=NC2=O)[C@H](O)[C@@H]1OP(=O)([O-])OC[C@H]1O[C@@H](N2C=CC(N)=NC2=O)[C@H](O)[C@@H]1OP(=O)([O-])OC[C@H]1O[C@@H](N2C=NC3=C(N)N=CN=C32)[C@H](O)[C@@H]1O
- a tRNAPro (MNXM90667; metacycM:PRO-tRNAs), C28H34N11O21P3*, charge -3, SMILES [*]OP(=O)([O-])OC[C@H]1O[C@@H](N2C=CC(N)=NC2=O)[C@H](O)[C@@H]1OP(=O)([O-])OC[C@H]1O[C@@H](N2C=CC(N)=NC2=O)[C@H](O)[C@@H]1OP(=O)([O-])OC[C@H]1O[C@@H](N2C=NC3=C(N)N=CN=C32)[C@H](O)[C@@H]1O
- a tRNATyr (MNXM90668; metacycM:TYR-tRNAs), C28H34N11O21P3*, charge -3, SMILES [*]OP(=O)([O-])OC[C@H]1O[C@@H](N2C=CC(N)=NC2=O)[C@H](O)[C@@H]1OP(=O)([O-])OC[C@H]1O[C@@H](N2C=CC(N)=NC2=O)[C@H](O)[C@@H]1OP(=O)([O-])OC[C@H]1O[C@@H](N2C=NC3=C(N)N=CN=C32)[C@H](O)[C@@H]1O
- a tRNAArg (MNXM90751; metacycM:ARG-tRNAs), C28H34N11O21P3*, charge -3, SMILES [*]OP(=O)([O-])OC[C@H]1O[C@@H](N2C=CC(N)=NC2=O)[C@H](O)[C@@H]1OP(=O)([O-])OC[C@H]1O[C@@H](N2C=CC(N)=NC2=O)[C@H](O)[C@@H]1OP(=O)([O-])OC[C@H]1O[C@@H](N2C=NC3=C(N)N=CN=C32)[C@H](O)[C@@H]1O
- tRNAasp (MNXM90752; metacycM:ASP-tRNAs), C28H34N11O21P3*, charge -3, SMILES [*]OP(=O)([O-])OC[C@H]1O[C@@H](N2C=CC(N)=NC2=O)[C@H](O)[C@@H]1OP(=O)([O-])OC[C@H]1O[C@@H](N2C=CC(N)=NC2=O)[C@H](O)[C@@H]1OP(=O)([O-])OC[C@H]1O[C@@H](N2C=NC3=C(N)N=CN=C32)[C@H](O)[C@@H]1O
- a tRNAPhe (MNXM90753; metacycM:PHE-tRNAs), C28H34N11O21P3*, charge -3, SMILES [*]OP(=O)([O-])OC[C@H]1O[C@@H](N2C=CC(N)=NC2=O)[C@H](O)[C@@H]1OP(=O)([O-])OC[C@H]1O[C@@H](N2C=CC(N)=NC2=O)[C@H](O)[C@@H]1OP(=O)([O-])OC[C@H]1O[C@@H](N2C=NC3=C(N)N=CN=C32)[C@H](O)[C@@H]1O
- a tRNATrp (MNXM90755; metacycM:TRP-tRNAs), C28H34N11O21P3*, charge -3, SMILES [*]OP(=O)([O-])OC[C@H]1O[C@@H](N2C=CC(N)=NC2=O)[C@H](O)[C@@H]1OP(=O)([O-])OC[C@H]1O[C@@H](N2C=CC(N)=NC2=O)[C@H](O)[C@@H]1OP(=O)([O-])OC[C@H]1O[C@@H](N2C=NC3=C(N)N=CN=C32)[C@H](O)[C@@H]1O
- a tRNAHis (MNXM90878; metacycM:HIS-tRNAs), C28H34N11O21P3*, charge -3, SMILES [*]OP(=O)([O-])OC[C@H]1O[C@@H](N2C=CC(N)=NC2=O)[C@H](O)[C@@H]1OP(=O)([O-])OC[C@H]1O[C@@H](N2C=CC(N)=NC2=O)[C@H](O)[C@@H]1OP(=O)([O-])OC[C@H]1O[C@@H](N2C=NC3=C(N)N=CN=C32)[C@H](O)[C@@H]1O
- a tRNAIle (MNXM90879; metacycM:ILE-tRNAs), C28H34N11O21P3*, charge -3, SMILES [*]OP(=O)([O-])OC[C@H]1O[C@@H](N2C=CC(N)=NC2=O)[C@H](O)[C@@H]1OP(=O)([O-])OC[C@H]1O[C@@H](N2C=CC(N)=NC2=O)[C@H](O)[C@@H]1OP(=O)([O-])OC[C@H]1O[C@@H](N2C=NC3=C(N)N=CN=C32)[C@H](O)[C@@H]1O
- a tRNALeu (MNXM90880; metacycM:LEU-tRNAs), C28H34N11O21P3*, charge -3, SMILES [*]OP(=O)([O-])OC[C@H]1O[C@@H](N2C=CC(N)=NC2=O)[C@H](O)[C@@H]1OP(=O)([O-])OC[C@H]1O[C@@H](N2C=CC(N)=NC2=O)[C@H](O)[C@@H]1OP(=O)([O-])OC[C@H]1O[C@@H](N2C=NC3=C(N)N=CN=C32)[C@H](O)[C@@H]1O
- a tRNALys (MNXM90881; metacycM:LYS-tRNAs), C28H34N11O21P3*, charge -3, SMILES [*]OP(=O)([O-])OC[C@H]1O[C@@H](N2C=CC(N)=NC2=O)[C@H](O)[C@@H]1OP(=O)([O-])OC[C@H]1O[C@@H](N2C=CC(N)=NC2=O)[C@H](O)[C@@H]1OP(=O)([O-])OC[C@H]1O[C@@H](N2C=NC3=C(N)N=CN=C32)[C@H](O)[C@@H]1O
- elongator tRNAMet (MNXM90882; metacycM:Elongation-tRNAMet), C28H34N11O21P3*, charge -3, SMILES [*]OP(=O)([O-])OC[C@H]1O[C@@H](N2C=CC(N)=NC2=O)[C@H](O)[C@@H]1OP(=O)([O-])OC[C@H]1O[C@@H](N2C=CC(N)=NC2=O)[C@H](O)[C@@H]1OP(=O)([O-])OC[C@H]1O[C@@H](N2C=NC3=C(N)N=CN=C32)[C@H](O)[C@@H]1O
- a tRNAThr (MNXM90883; metacycM:THR-tRNAs), C28H34N11O21P3*, charge -3, SMILES [*]OP(=O)([O-])OC[C@H]1O[C@@H](N2C=CC(N)=NC2=O)[C@H](O)[C@@H]1OP(=O)([O-])OC[C@H]1O[C@@H](N2C=CC(N)=NC2=O)[C@H](O)[C@@H]1OP(=O)([O-])OC[C@H]1O[C@@H](N2C=NC3=C(N)N=CN=C32)[C@H](O)[C@@H]1O
- a tRNAVal (MNXM90885; metacycM:VAL-tRNAs), C28H34N11O21P3*, charge -3, SMILES [*]OP(=O)([O-])OC[C@H]1O[C@@H](N2C=CC(N)=NC2=O)[C@H](O)[C@@H]1OP(=O)([O-])OC[C@H]1O[C@@H](N2C=CC(N)=NC2=O)[C@H](O)[C@@H]1OP(=O)([O-])OC[C@H]1O[C@@H](N2C=NC3=C(N)N=CN=C32)[C@H](O)[C@@H]1O
- a tRNAglu (MNXM90886; metacycM:GLT-tRNAs), C28H34N11O21P3*, charge -3, SMILES [*]OP(=O)([O-])OC[C@H]1O[C@@H](N2C=CC(N)=NC2=O)[C@H](O)[C@@H]1OP(=O)([O-])OC[C@H]1O[C@@H](N2C=CC(N)=NC2=O)[C@H](O)[C@@H]1OP(=O)([O-])OC[C@H]1O[C@@H](N2C=NC3=C(N)N=CN=C32)[C@H](O)[C@@H]1O
- a tRNAser (MNXM91028; metacycM:SER-tRNAs), C28H34N11O21P3*, charge -3, SMILES [*]OP(=O)([O-])OC[C@H]1O[C@@H](N2C=CC(N)=NC2=O)[C@H](O)[C@@H]1OP(=O)([O-])OC[C@H]1O[C@@H](N2C=CC(N)=NC2=O)[C@H](O)[C@@H]1OP(=O)([O-])OC[C@H]1O[C@@H](N2C=NC3=C(N)N=CN=C32)[C@H](O)[C@@H]1O
- phosphate (MNXM9; chebi:43474), HO4P, charge -2, SMILES [H]OP(=O)([O-])[O-]
- GTP (MNXM1103553; chebi:37565), C10H12N5O14P3, charge -4, SMILES NC1=NC2=C(N=CN2[C@@H]2O[C@H](COP(=O)([O-])OP(=O)([O-])OP(=O)([O-])[O-])[C@@H](O)[C@H]2O)C(=O)N1
- L-Cysteinyl-tRNA(Cys) (MNXM729660; seedM:cpd12255)
- L-Aspartyl-tRNA(Asp) (MNXM730168; seedM:cpd12226)
- L-Glutamyl-tRNA-Glu (MNXM731037; seedM:cpd12227)
- L-Prolyl-tRNA(Pro) (MNXM732984; seedM:cpd12164)
- L-Leucyl-tRNA (MNXM739507; seedM:cpd12003)
- Asn-tRNA(Asn) (MNXM741178; seedM:cpd12313)
- Glycyl-tRNA(Gly) (MNXM741183; seedM:cpd12100)
- L-Phenylalanyl-tRNA(Phe) (MNXM741197; seedM:cpd12335)
- L-Tryptophanyl-tRNA(Trp) (MNXM741203; seedM:cpd12336)
- Gln-tRNA(Gln) (MNXM741207; seedM:cpd12060)
- L-Tyrosyl-tRNA(Tyr) (MNXM741216; seedM:cpd12194)
- L-Histidyl-tRNA(His) (MNXM741222; seedM:cpd12228)
- L-Isoleucyl-tRNA(Ile) (MNXM741226; seedM:cpd12256)
- L-Arginyl-tRNA (MNXM741231; seedM:cpd12036)
- L-Threonyl-tRNA(Thr) (MNXM741236; seedM:cpd12229)
- L-Lysine-tRNA (Lys) (MNXM741246; seedM:cpd15249)
- L-Valyl-tRNA(Val) (MNXM741267; seedM:cpd12133)
- L-Alanyl-tRNA (MNXM741305; seedM:cpd11770)
- L-Methionyl-tRNA (MNXM741324; seedM:cpd12105)
- L-Seryl-tRNA(Ser) (MNXM741353; seedM:cpd12132)
- H2O (WATER; mnx:WATER), H2O, charge 0, SMILES [H]O[H]

The same reaction in each source database:
- ModelSEED rxn13742 (Protein Synthesis, S. oneidensis; PROTSYN_Son_aerobic): 19974 H2O + 19944 GTP + 1083 L-Alanyl-tRNA + 777 L-Leucyl-tRNA + 449 L-Arginyl-tRNA + 524 Gln-tRNA(Gln) + 934 Glycyl-tRNA(Gly) + 257 L-Methionyl-tRNA + 598 L-Seryl-tRNA(Ser) + 596 L-Valyl-tRNA(Val) + 436 L-Prolyl-tRNA(Pro) + 253 L-Tyrosyl-tRNA(Tyr) + 660 L-Aspartyl-tRNA(Asp) + 612 L-Glutamyl-tRNA-Glu + 177 L-Histidyl-tRNA(His) + 566 L-Threonyl-tRNA(Thr) + 107 L-Cysteinyl-tRNA(Cys) + 506 L-Isoleucyl-tRNA(Ile) + 507 Asn-tRNA(Asn) + 330 L-Phenylalanyl-tRNA(Phe) + 125 L-Tryptophanyl-tRNA(Trp) + 505 L-Lysine-tRNA (Lys) = 19944 Phosphate + 19944 GDP + 28346 H+ + 253 tRNA(Tyr) + 1083 tRNA(Ala) + 449 tRNA(Arg) + 507 tRNA(Asn) + 660 tRNA(Asp) + 107 tRNA(Cys) + 524 tRNA(Gln) + 612 tRNA-Glu + 934 tRNA(Gly) + 177 tRNA(His) + 506 tRNA(Ile) + 777 tRNA(Leu) + 505 tRNA(Lys) + 257 tRNA(Met) + 330 tRNA(Phe) + 436 tRNA(Pro) + 598 tRNA(Ser) + 566 tRNA(Thr) + 125 tRNA(Trp) + 596 tRNA(Val) + protein for shewanella MR-1 (aerobic growth)
